Metrn (MGI:MGI:1917333)
Organism: Mus musculus
Type: Gene Ontology causal activity model

Annotated activities:
- Metrn acts causally upstream of or within glial cell differentiation (occurs in dorsal root ganglion; results in acquisition of features of radial glial cell) [PMID 15085178]
- Metrn acts causally upstream of or within positive regulation of axonogenesis [PMID 15085178]
Other statements:
- Metrn (located in extracellular region) [PMID 15085178]